Pathway figure: Homeostatic Regulation of the PI(4,5)P2-Ca2+ Signaling System at ER-PM Junctions.
Paper: Homeostatic Regulation of the PI(4,5)P2-Ca2+ Signaling System at ER-PM Junctions. Chi-Lun Chang, et al. Biochim Biophys Acta. ;1861(8 Pt B):862-873. PMC4907847, Figure 1

Caption: Models of the PI cycle and SOCE.(A) An illustration of the first PI cycle model proposed by Mabel and Lowell Hokin in 1964. © Michell and BBA, 1975. Originally published in Biochim Biophys Acta, 415 (1975) 81-147.(B) An advanced version of the PI cycle model proposed by Robert Michell in 1975. The ideas that the PI cycle is an inter-organelle pathway and that cytosolic exchange proteins mediate PI/PA shuttling between the ER and the PM were incorporated into this model. © Michell and BBA, 1975. Originally published in Biochim Biophys Acta, 415 (1975) 81-147.(C) The first model of SOCE proposed by James Putney in 1986. Ag, agonist; RA, receptor; PIP2, PI(4,5)P2; (1,4,5)IP3, IP3; RI, IP3R. © Putney and Cell Calcium, 1986. Originally published in Cell Calcium, 7 (1986) 1-12.(D) A revised model of SOCE proposed by James Putney in 1990. The dashed arrow indicates an unknown mechanism that links ER Ca2+ depletion to the opening of a Ca2+ channel at the PM. Ca2+ first enters the cytosol and is then pumped into the ER lumen to refill the ER Ca2+ store. R, receptor; GP; G-protein. © Putney and Cell Calcium, 1990. Originally published in Cell Calcium, 11 (1990) 611-624.
